# 3,4-dihydro-3-hydroxy-4-S-glutathionyl bromobenzene glutathione-lyase (epoxide-forming)
KEGG reaction R07069

Equation
Bromobenzene-3,4-oxide + Glutathione <=> 3,4-Dihydro-3-hydroxy-4-S-glutathionyl bromobenzene

Compounds
Glutathione (C00051, C10H17N3O6S)
Bromobenzene-3,4-oxide (C14839, C6H5BrO)
3,4-Dihydro-3-hydroxy-4-S-glutathionyl bromobenzene (C14847, C16H22BrN3O7S)

Substrate-product pairs
Glutathione / 3,4-Dihydro-3-hydroxy-4-S-glutathionyl bromobenzene (RC01704)
Bromobenzene-3,4-oxide / 3,4-Dihydro-3-hydroxy-4-S-glutathionyl bromobenzene (RC01758)

Pathways
Metabolism of xenobiotics by cytochrome P450 (map00980)

Enzymes
glutathione transferase (EC 2.5.1.18)

Orthologs
glutathione S-transferase (GST, gst, K00799): human GSTO2, GSTA5, GSTT4, GSTA1, GSTA2, GSTA3, GSTA4, GSTM1, GSTM2, GSTM3, GSTM4, GSTM5, GSTP1, GSTT1, GSTT2, MGST1, MGST2, MGST3, GSTT2B, GSTO1; budding yeast GTT1, URE2; Arabidopsis GSTF7, GSTF6, GSTF5, GSTF4, GSTU18, ERD9, GSTU24, GSTU25, GSTU26, GSTU13, GSTU14, GSTF14, GSTU28, GSTU15, GSTU16, AT1G65820, GSTU12, GSTU11, GSTU10, GSTU23, GSTU22, GSTU21, GSTU20, GSTU19, GSTF3, GSTU7, GSTU6, GSTU5, GSTU4, GSTU3, GSTU2, GSTU1, GSTF9, GSTF10, GSTF8, GSTF11, GSTU8, GSTU27, GSTL2, ATGSTF13, GSTF2, GSTL1, GSTL3, GSTF12, GSTT1, GSTT3, GSTT2, GSTU9; E. coli gstB, gstA, yfcF
prostaglandin-H2 D-isomerase / glutathione transferase (HPGDS, K04097): human HPGDS
glutathione S-transferase kappa 1 (GSTK1, K13299): human GSTK1
glutathione S-transferase P (GSTP, K23790): human GSTP1

Comment
glutathione S-transferase
